GFA1 (SGD:S000001587)
GO-CAM causal activity model. Organism: Saccharomyces cerevisiae S288C.

Annotated activities:
- GFA1 has L-glutamine:D-fructose-6-phosphate transaminase (isomerizing) activity [PMID 2656689]
- GFA1 acts in chitin biosynthetic process [PMID 11895440]